Organism: Gallus gallus

Steps, following the curated links (steps without a link are placed after those that make their inputs):

Step 1. Phosphorylation of c-Abl and Arg by ATM
Reaction: Ableson family members → phosphorylated Abl and Arg
Location: nucleoplasm
Catalysed by: Activated-ATM kinase, protein serine/threonine kinase activity (EC 2.7.11.-)
Upon DNA damage, the inactive ATM dimer auto-phosphorylates, causing dimer dissociation and kinase activation. Activated ATM subsequently phosphorylates Abelson family kinases c-Abl and Arg, which can then phosphorylate Tyr46 of Rad51, leading to the formation of Rad51 nuclear foci.
Where:
  Ableson family members = any of Arg (Abl-related gene), CABL
  phosphorylated Abl and Arg = any of phospho-CABL, Phosphorylated Arg (Abl-related gene)
  phospho-CABL: with phosphorylated residue
  Activated-ATM kinase: with O-phospho-L-serine
References, PMID: 18644834
Next: step 2

Step 2. Phosphorylation of RAD51 by tyrosine kinase Abelson family protein members
Reaction: ATP + RAD51 (RAD51A) → phospho-Rad51 homologue 1 (RAD51A) + ADP
Location: nucleoplasm
Catalysed by: CABL, protein tyrosine kinase activity (active unit: CABL) (EC 2.7.10.2)
c-Abl is a ubiquitously-expressed non-receptor tyrosine kinase, which is activated in an ATM-dependent manner upon DNA damage. c-Abl plays a role in growth arrest and apoptosis as well as in DNA repair; the latter mediated by c-Abl phosphorylating Tyr46 on Rad51 (This residue corresponds to tyrosine 54 of human Rad51). Arg (Abl related gene) is another member of the Ableson cytoplasmic tyrosine kinase family. Its known functions are redundant with c-Abl.
Where:
  phospho-Rad51 homologue 1 (RAD51A): with O4'-phospho-L-tyrosine at 46
References, PMID: 9168116, 10625600, 10212258, 1923513, 12470634, 2198571, 9461559
Next: step 3

Step 3. Rad51 assembly at the DNA-damage sites on the chromatin
Reaction: phospho-Rad51 homologue 1 (RAD51A) → Polymerization of phospho-RAD51as foci
Location: nucleoplasm
Activators (+): BRCA2 | BRCA1
Homologous recombination in vertebrates is catalyzed by Rad51. Like bacterial RecA, Rad51 polymerizes on single stranded DNA to form nucleoprotein filaments that catalyze pairing and strand exchange with homologous DNA. Two breast cancer susceptible genes seem to regulate this event either directly or indirectly. BRCA1 contributes to DNA repair by regulating recombinase Rad51 assembly in a manner functionally analogous to various Rad51 assembly factors and Rad51 mediators. BRCA1 is also involved in correct localization of BRCA2 to chromatin at damage foci. CHK2 mediated BRCA1 phosphorylation is also required for Rad51 assembly. BRCA2 is a Rad51 mediator that acts to displace RPA and load Rad51 onto ssDNA.
References, PMID: 10197592, 9430650, 16391231, 9008167, 15800615, 11100717, 17515904

Step 4. Phosphorylation of BRCA1
Reaction: BRCA1 + 2 ATP → phosphorylated BRCA1 at S1189 and S1542 + 2 ADP
Location: nucleoplasm
BRCA1 phosphorylation occurs at multiple sites by ATM and is regulated by MDC1 in human. Although Ser1189 and Ser1542 are conserved in chicken BRCA1, ATM phosphorylation of these serine residues has not yet been established. BRCA1 has been implicated early in the homologous recombination repair pathway by its role in NBS1 phosphorylation by ATM as well as an interaction with MRN complex.
Where:
  phosphorylated BRCA1 at S1189 and S1542: with O-phospho-L-serine at 1189, O-phospho-L-serine at 1542
References, PMID: 11376695, 12861027, 11466627, 18036997, 14990344
Leads on, in another pathway, to: Association of RAD51 with BRCA1

Step 5. Phosphorylation of H2AX at S139 by ATM at the site of DSB
Reaction: H2AX + ATP → phosphorylated H2AX (ser139) + ADP
Location: nucleoplasm
Catalysed by: PI3-kinase family, protein serine/threonine kinase activity (EC 2.7.11.-)
The DNA double strand break triggers various checkpoint switches and repair processes. One of the earliest responses is the phosphorylation of histone H2AX at serine 139 (yielding gamma-H2AX) by phosphotidylinositol-3-kinase family kinases DNA-PK, ATR and ATM. The response is highly amplified with several hundred to several thousand H2AX molecules being phosphorylated in the chromatin around each DSB. A role for gamma-H2AX in the DNA damage signaling cascade has been suggested by the findings that gamma-H2AX facilitates the recruitment and retention of a number of damage-sensitive checkpoint proteins, such as the Mre11/Nbs1/Rad50 (MRN) complex, Brca1, 53BP1, and NFBD1/MDC1 to the DSB site.
Where:
  PI3-kinase family = any of ATM, PRKDC/XRCC7, ATR (Unknown)
References, PMID: 17123873, 15059890
Follows, from another pathway: Activation and association of ATM kinase at the DNA damage sites
Leads on, in another pathway, to: Association of gamma H2AX and NBS1; Association of gamma-H2AX with MCPH1; Association of 53BP1 with gamma H2AX at double strand break

Step 6. Phosphorylation of Chk1 by ATM upon DNA damage
Reaction: CHEK1 + ATP → phospho-CHEK1 + ADP
Location: nucleoplasm
Catalysed by: ATM, protein serine/threonine kinase activity (active unit: C-terminal PI3-kinase (ATM)) (EC 2.7.11.-)
Although ATM is dispensable for Chk1 phosphorylation, caffeine abrogated centrosome amplification in both ATM (ataxia telangiectasia, mutated)- and ATR (ATM and Rad3-related)-defective cells, indicates a complementary or redundant role for these DNA-damage-responsive kinases in Chk1 phosphorylation and the centrosomal responses to DNA damage.
Where:
  phospho-CHEK1: with O-phospho-L-serine at 345
References, PMID: 17468739, 15311285

Step 7. Phosphorylation of Chk2 by ATM upon DNA damage
Reaction: ATP + CHEK2 → Phospho-CHEK2 + ADP
Location: nucleoplasm
Catalysed by: ATM, protein serine/threonine kinase activity (active unit: C-terminal PI3-kinase (ATM)) (EC 2.7.11.-)
Chk2 phosphorylation by ATM requires NBS1 following DSB formation. A tumor suppressor role for Chk2 has been implicated in inducing a G2 arrest and delaying mitotic exit following irradiation induced damage.
Where:
  Phospho-CHEK2: with O-phospho-L-threonine at 68
References, PMID: 16824197, 17684483

Step 8. Phosphorylation of NBS1 by ATM
Reaction: NBS, Nijmegen breakage syndrome protein 1 homolog (NBN) + ATP → phospho-NBS1 (NBN) + ADP
Location: nucleoplasm
Catalysed by: ATM, protein serine/threonine kinase activity (active unit: C-terminal PI3-kinase (ATM)) (EC 2.7.11.-)
Upon formation of DSBs, MRN (MRE11-RAD50-NBS1) complex is transported to the nucleus independent of ATM. Localization of the MRN complex to the DNA damage site is required for proper activation of ATM. At the damage site, activated ATM phosphorylates H2AX (yielding gamma-H2AX) and NBS1. Although NBS1 and gamma-H2AX interact, the sequence of events is unclear. NBS1 may initially form a complex with gamma-H2AX, and then become phosphorylated by ATM. Alternatively, phospho-NBS1 may be recruited to the DSB by complex formation with gamma-H2AX.
Where:
  phospho-NBS1 (NBN): with phosphorylated residue
References, PMID: 12422221, 16824197

Members (10): ATM, BRCA1, BRCA2, CABL, CHEK1, CHEK2, NBN, PRKDC, RAD51A, Unknown

Name of the pathway: ATM mediated phosphorylation of repair proteins
Reactome R-GGA-351433; GO: double-strand break repair via homologous recombination (GO:0000724)

Part of: ATM mediated response to DNA double-strand break

Following the detection of DSBs, ATM mediates the phosphorylation of proteins involved in DNA repair (Thompson and Schild, 2002).
References, PMID: 12427531